dioctyl adipate
Homo sapiens, Comparative Toxicogenomics Database, MeSH C013966

Dioctyl adipate results in decreased activity of protein:
- HSD11B1 (PMID 16184081)

Interactions in context:
- [PPARA protein affects the susceptibility to dioctyl adipate] which results in increased expression of ACAA1A protein (PMID 22792086)
- [PPARA protein affects the susceptibility to dioctyl adipate] which results in increased expression of ACADM protein (PMID 22792086)
- [PPARA protein affects the susceptibility to dioctyl adipate] which results in increased expression of ACADVL protein (PMID 22792086)
- [PPARA protein affects the susceptibility to dioctyl adipate] which results in increased expression of CYP2B10 mRNA (PMID 22792086)
- [PPARA protein affects the susceptibility to dioctyl adipate] which results in increased expression of EHHADH protein (PMID 22792086)
- PPARA protein affects the susceptibility to dioctyl adipate (PMID 22792086)

Effects on cell and tissue processes:
- [PPARA protein affects the susceptibility to dioctyl adipate] which affects triglyceride metabolic process, in Plasma (PMID 22792086)
- [[PPARA protein affects the susceptibility to dioctyl adipate] which affects triglyceride metabolic process] which results in increased abundance of Triglycerides, in Plasma (PMID 22792086)
